# PI3K-Akt signaling pathway; FoxO signaling pathway
Organism: Homo sapiens
Source: CPAD, pathway category

Members (4):
1. HEPACAM, IFNB1, MUC4, SPHK1